Increase, Glucocorticoid receptor activation leads to Altered Cell Differentiation Signaling
Key event relationship 3526, AOP-Wiki
Upstream event: Increase, Glucocorticoid receptor activation
Downstream event: Altered Cell Differentiation Signaling

Taxa (evidence): Vertebrates (high)
Life stages: Embryo (moderate), Juvenile (moderate)
Sex: Unspecific (high)

Part of:
- Glucocorticoid Receptor Agonism Leading to Impaired Fin Regeneration (AOP 334)